Pathway figure: Therapeutics in development that target survival pathways activated by LMP1 and LMP2a
Paper: Emerging therapeutic strategies for Epstein–Barr virus+ post-transplant lymphoproliferative disorder. Olivia Hatton, et al. Pediatr Transplant. ;16(3):220-229. PMC4052840, F2
Possible Homo sapiens genes, matched automatically to the figure's text: FYN, SYK, MTOR

Caption: Therapeutics in development that target survival pathways activated by LMP1 and LMP2a. Both LMP1 and LMP2a activate members of the SFK (Fyn and Lyn, respectively) upstream of Syk activation. Syk then activates the PI3K/Akt/mTor signaling pathway. Small molecule inhibitors of these signaling molecules that are currently in preclinical or clinical development in other malignancies are listed next to their described target.
